New Player in Depression: MiRNAs as Modulators of Altered Synaptic Plasticity
A New Player in Depression: MiRNAs as Modulators of Altered Synaptic Plasticity. Ya-Nan Gao, et al. Int J Mol Sci. 2022 May;23(9):4555. PMC9101307, F3

MiRNAs regulate synaptic plasticity-related signalling pathways in depression. Where miRNAs can directly target key genes in the Wnt signalling pathway and affect the expression of the Wnt signalling pathway and downstream proteins, the Wnt signalling pathway also affects the expression of CREB. MiRNAs affect the expression level and phosphorylation of CREB, which further affects downstream proteins of CREB, such as BDNF. MiRNAs affect the expression level of BDNF, and reduced BDNF expression affects synaptic plasticity. In the process of neurogenesis, axon growth, and dendrite and spine generation, miRNAs can influence each of these through the Wnt, CREB, and BDNF signalling pathways and are involved in regulating synaptic plasticity.

Text mining of the figure suggests these Homo sapiens genes: LEF1, WNT5B, WNT2, CTNNB1, BDNF, SIRT1
Text mining of the figure suggests these Mus musculus genes: Mir206, Lef1, Wnt5b, Wnt2, Ctnnb1, Bdnf, mn, Sirt1
